GNG8: pathway-derived functional interactions
Reactome functional interaction network. Organism: Homo sapiens.

- GNG8 acts on [catalysis] ADCY2, ADCY5, ADCY6, CACNA1A, CACNA1B, CACNA1E, GARNL3, GRK2, GRK3, KCNJ3, KCNJ5, KCNJ6, KCNJ9, RAP1GAP.
- GNG8 is acted on by [catalysis] GCG, GCGR, GRK5, PDC.
- GNG8 is functionally linked, without direction, to [same complex, shared input] ADORA3, ADRA2B, ADRA2C, ADRB1, ADRB2, ADRB3, BDKRB1, BDKRB2, CCL18, CCL20, CCL21, CCL26, CCL27, CHRM1, CHRM2, CHRM3, CHRM4, CHRM5, CX3CL1, DRD2, DRD4, GNAI1, GNAI2, GNAI3, GNAL, GNAO1, GNAQ, GNAT1, GRM1, GRM2, GRM3, GRM4, GRM5, GRM6, GRM7, GRM8, HRH2, HTR1A, HTR1B, HTR1D, HTR1E, HTR1F, HTR4, HTR5A, HTR6, HTR7, OPRD1, OPRK1, OPRL1, OPRM1, RHO, SSTR1, SSTR2, SSTR3, SSTR4, SSTR5.
- GNG8 is functionally linked, without direction, to [same complex] C5AR1, CCR1, CCR10, CCR4, CCR6, CCR7, CCR8, CXCR2, CXCR4, CXCR6, GNA11, GNA14, GNA15, GNAS, GNB1, GNB2, GNB3, GNB4, GNB5.
- GNG8 is inhibited by (-) [inhibition] GPSM2.